Text mining of the figure suggests these Homo sapiens genes: PTEN, CDK4, MDM2, CDK1

Caption: Simplified schema of putative signaling pathways accountable for the differential responses of A549 (A) and SNB19 (B) cell lines to Hsp90 inhibition and IR. In A549 cells (A), the wild-type PTEN along with Hsp90 inhibition apparently suppress the PI3K/Akt pathway. As a consequence, the cells produce less the antiapoptotic protein Bcl-xL. In parallel, IR might activate the wild-type p53 in A549 cells, which in turn triggers the caspase-dependent apoptosis. As a result of Hsp90 inhibition, the expression of the Hsp90 client protein Cdk4 decreases in A549 cells, and through depleted pRB, it cause a G1-phase arrest in the drug-treated and irradiated A549 cells. In contrast to A549 cells, the PTEN-null SNB19 cells (B) express constitutively elevated amounts of the antiapoptotic PI3K and Akt, which favor the survival and growth of this cell line. Besides this, p53 protein is mutated in SNB19 cells, which might be the reason for the lack of activation of caspase 9 (not detected) and subsequently of caspase 3. Moreover, the activated Akt in SNB19 cells, together with IR, induces almost twice as much ROS, which is indicative of DNA damage (about histone γH2AX), compared to that in A549 cells. In addition, SNB19 cells repair the IR-induced DNA damage much more slowly than do A549 cells. Finally, ROS also activate p21, which in turn inhibits Cdk1 in SNB19 cells, thus leading to a strong G2/M arrest (for more details, see text). The schema was proposed using the data presented in to , to , and and . Note the size of the letters/symbols and the thickness of the lines; gray means strong reduction or depletion of proteins.
Paper: Hsp90 Inhibitors NVP-AUY922 and NVP-BEP800 May Exert a Significant Radiosensitization on Tumor Cells along with a Cell Type-Specific Cytotoxicity. Natalia Niewidok, et al. Transl Oncol. 2012 Oct;5(5):356-369. PMC3470116, F6
Pathway figure: Simplified schema of putative signaling pathways accountable for the differential responses of A549 (A) and SNB19 (B) cell lines to Hsp90 inhibition and IR
